Category: GHRH
Organism: Homo sapiens
Source: CellChatDB complex, pathway

Members (5):
- GHRH, GHRHR, GHSR, VIPR1, VIPR2